Organism: Mus musculus

Receptors in cell-cell communication lists:
- Acvrl1 (Activin receptor type-1-like): listed by Baccin 2020, Cain 2020, CellTalkDB, ConnectomeDB2025, LIANA mouse consensus, NicheNet v1, OmniPath ligrecextra, Skelly 2018, Yuzwa 2016; Cytokine; secreted ligand; curators' verdict: correct; PMID 22087763, 10716993, 10187774, 18333754
- Tgfbr1 (TGF-beta receptor type-1): listed by Baccin 2020, Cain 2020, CellTalkDB, ConnectomeDB2025, Ding 2016, NicheNet v1, OmniPath ligrecextra, Skelly 2018, Yuzwa 2016; inferred from the human pair; stimulation; Cytokine; secreted ligand; curators' verdict: correct; PMID 10432381, 12809600, 39095854, 40011426, 8235612, 22326956, 7706250, 8047140, 26194464, 11323414, 20207738, 22703233, 7852346, 10187774, 15597342
- Tgfbr2 (TGF-beta receptor type-2): listed by Baccin 2020, Cain 2020, CellTalkDB, ConnectomeDB2025, Ding 2016, NicheNet v1, OmniPath ligrecextra, Skelly 2018, Yuzwa 2016; stimulation; Cytokine; secreted ligand; curators' verdict: correct; PMID 12121646, 10716993, 15034927, 11274345, 22710166, 1310899, 12809600, 21054789, 22949611, 20538542, 8047140, 23034983, 9261125, 16200688, 11382746, 12717440, 9865696, 20519943, 15099563, 21098712, 7878020, 21900405, 16127449, 7521335, 7594497, 19109155, 7935686, 18922473, 10026191, 15282297, 18490733, 19038247, 9311995, 15761148, 21372296, 22703233, 19920116, 21041659, 26194464, 23070005, 8515656, 16572188, 18382895, 21278795, 11279127, 11792802, 8242742, 20207738, 20856203, 26201938, 20860622, 11278410, 21614932, 11013220, 12738796, 17979848, 18758450, 19747910, 21071413, 24403530, 22315516, 17070508, 11323414, 20060931, 22943793, 24336330, 10678166, 16446785, 18855897, 23784029, 20616810, 15653932, 17404308, 8389764, 7706250, 12729750, 22874531, 7852346, 17934056, 15003992, 17768418, 35443807, 2871107, 16474430, 26192618, 14557817, 19732719, 21441952, 24132110, 12724770, 19010789, 26966341, 18423981, 16424049, 12154066, 8106553, 11133108, 15548370, 12767520, 19050695, 17673906, 11157754, 23331499, 1333888, 20644162, 15265520, 15761153
- Tgfbr3 (Transforming growth factor beta receptor type 3): listed by Baccin 2020, Cain 2020, CellTalkDB, ConnectomeDB2025, Ding 2016, LIANA mouse consensus, NicheNet v1, Skelly 2018, Yuzwa 2016; inferred from the human pair; Cytokine; secreted ligand; curators' verdict: correct; PMID 7935686, 1657406, 11382746, 19842711
- Eng (Endoglin): listed by Baccin 2020, Cain 2020, CellTalkDB, LIANA mouse consensus, NicheNet v1, OmniPath ligrecextra, Skelly 2018, Yuzwa 2016; predicted; Cytokine; secreted ligand; curators' verdict: correct; PMID 21602526, 9872992, 12015308, 8655583, 16189514
- Itgb8 (Integrin beta-8): listed by Cain 2020, CellTalkDB, ConnectomeDB2025, LIANA mouse consensus, NicheNet v1, OmniPath ligrecextra, Skelly 2018, Yuzwa 2016; inferred from the human pair; predicted; PMID 25788663, 19920116, 11970960, 27033701, 31955848, 28117447, 25383667, 25617764, 12415008, 33961781, 16189514, 31792290, 36008481, 22278742
- Sdc2 (Syndecan-2): listed by Baccin 2020, Cain 2020, CellTalkDB, ConnectomeDB2025, LIANA mouse consensus, NicheNet v1, OmniPath ligrecextra, Skelly 2018; inferred from the human pair; predicted; Cytokine; secreted ligand; curators' verdict: correct; PMID 14976204
- Itgav (Integrin alpha-V): listed by Cain 2020, ConnectomeDB2025, NicheNet v1, OmniPath ligrecextra, Skelly 2018, Yuzwa 2016; inferred from the human pair; predicted; PMID 11970960, 25383667, 27033701, 28117447, 31955848, 21677751, 25617764, 12415008, 31792290, 36008481, 22278742
- Itgb6 (Integrin beta-6): listed by Cain 2020, ConnectomeDB2025, NicheNet v1, OmniPath ligrecextra, Skelly 2018, Yuzwa 2016; inferred from the human pair; predicted; PMID 10025398, 25383667, 28117447, 31955848, 25617764, 12415008, 31792290, 27033701, 22278742
- Itgb1 (Integrin beta-1): listed by CellTalkDB, ConnectomeDB2025, LIANA mouse consensus, NicheNet v1, OmniPath ligrecextra; inferred from the human pair; predicted; PMID 12415008, 28117447, 25383667, 31955848, 25617764, 19115199, 31792290, 27033701, 22278742
- Cav1 (Caveolin-1): listed by Cain 2020, LIANA mouse consensus, OmniPath ligrecextra, Skelly 2018; PMID 32196115, 31382626, 21829547
- Cxcr4 (C-X-C chemokine receptor type 4): listed by Baccin 2020, Cain 2020, LIANA mouse consensus, Skelly 2018; Cytokine; secreted ligand; curators' verdict: correct; PMID 27314628
- Cd109 (CD109 antigen): listed by Cain 2020, OmniPath ligrecextra, Skelly 2018
- Itgb3 (Integrin beta-3): listed by LIANA mouse consensus, NicheNet v1, OmniPath ligrecextra; predicted; PMID 28117447, 25383667, 31955848, 25617764, 12415008, 31792290, 32196115, 27033701, 22278742
- Acvr1+Tgfbr1+Tgfbr2: listed by CellChatDB v2, LIANA mouse consensus; TGFb signalling; secreted signaling; PMID 29376829
- Acvr1b+Tgfbr2: listed by CellChatDB v2, LIANA mouse consensus; TGFb signalling; secreted signaling; PMID 27449815
- Acvr1c+Tgfbr2: listed by CellChatDB v2, LIANA mouse consensus; TGFb signalling; secreted signaling; PMID 27449815
- Egfr (Epidermal growth factor receptor): listed by LIANA mouse consensus, NicheNet v1; predicted
- Itga8 (Integrin alpha-8): listed by ConnectomeDB2025, NicheNet v1; inferred from the human pair; predicted; PMID 12415008
- Itgav+Itgb6: listed by Baccin 2020, LIANA mouse consensus; Cytokine; secreted ligand; curators' verdict: correct; PMID 16258727
- Itgb5 (Integrin beta-5): listed by LIANA mouse consensus, NicheNet v1; predicted
- Smad3 (SMAD family member 3): listed by LIANA mouse consensus, OmniPath ligrecextra; stimulation; PMID 21557273, 24899689, 26297431, 32196115, 28756206, 24075003, 24485922
- Tgfbr1+Tgfbr2: listed by CellChatDB v2, LIANA mouse consensus; TGFb signalling; secreted signaling; KEGG: mmu04350
- Vasn (Vasorin): listed by ConnectomeDB2025, LIANA mouse consensus; inferred from the human pair; PMID 15247411
- Vtn (Vitronectin): listed by NicheNet v1, Yuzwa 2016; predicted
- A0A0R4J097: listed by OmniPath ligrecextra; stimulation; PMID 11323414, 7935686, 10519421, 11278442, 9312157, 11382746, 8106553
- A0A0R4J0N8: listed by OmniPath ligrecextra; PMID 32196115
- A0A338P795: listed by OmniPath ligrecextra; PMID 32196115
- Acvr1 (Activin receptor type-1): listed by ConnectomeDB2025; inferred from the human pair; PMID 29376829
- Acvr1+Tgfbr2: listed by LIANA mouse consensus
- Bambi (BMP and activin membrane-bound inhibitor homolog): listed by NicheNet v1; predicted
- Bmpr1a (Bone morphogenetic protein receptor type-1A): listed by NicheNet v1; predicted
- Cdcp1 (CUB domain-containing protein 1): listed by ConnectomeDB2025; inferred from the human pair; PMID 31302030
- Erbb2 (Receptor tyrosine-protein kinase erbB-2): listed by NicheNet v1; predicted
- F11r (Junctional adhesion molecule A): listed by NicheNet v1; predicted
- Itg8+Itgb1: listed by Baccin 2020; Cytokine; secreted ligand; curators' verdict: correct; PMID 12415008
- Itgav+Itgb1: listed by Baccin 2020; Cytokine; secreted ligand; curators' verdict: correct; PMID 16258727
- Itgav+Itgb3: listed by Baccin 2020; Cytokine; secreted ligand; curators' verdict: correct; PMID 27761847
- Itgav+Itgb5: listed by Baccin 2020; Cytokine; secreted ligand; curators' verdict: correct; PMID 16258727
- Itgav+Itgb8: listed by Baccin 2020; Cytokine; secreted ligand; curators' verdict: correct; PMID 16258727
- Lpp (Lipoma-preferred partner homolog): listed by LIANA mouse consensus
- Mcc: listed by NicheNet v1; predicted
- Mmp2 (72 kDa type IV collagenase): listed by Ding 2016
- Rho (Rhodopsin): listed by NicheNet v1; predicted
- Tlr2 (Toll-like receptor 2): listed by NicheNet v1; predicted
- Vdr (Vitamin D3 receptor): listed by NicheNet v1; predicted

Ligand: Tgfb1
Protein name: Transforming growth factor beta-1 proprotein